TJP3 (tight junction protein 3 (zona occludens 3))
Signalling relations curated in SPIKE. Organism: Homo sapiens.

Interacts with: CFTR (Y2H) [PMID 17145710]; PATJ [PMID 12021270]; FASLG [PMID 19807924]